EC 2.3.1.272: 2-acetylphloroglucinol acetyltransferase (BRENDA)
Synonyms: MAPG acetyltransferase, MAPG Atase, monoacetylphloroglucinol acetyltransferase, PhlA, phlACB, phlB, PhlC

Protein in Pseudomonas sp. YGJ3: phlB (F7J5Y3) (subunit PhlB) [Hayashi 2012]
Natural substrates and products in Pseudomonas sp. YGJ3: 2 2-acetylphloroglucinol <=> 2,4-diacetylphloroglucinol + phloroglucinol [Hayashi 2012]; 2,4-diacetylphloroglucinol + phloroglucinol <=> 2 2-acetylphloroglucinol [Hayashi 2012]
Substrates and products in Pseudomonas sp. YGJ3: 2,4-diacetylphloroglucinol + resorcinol <=> ? [Hayashi 2012]; no activity with pyrocatechol [Hayashi 2012]
Inhibitors (-) in Pseudomonas sp. YGJ3: 2,4-diacetylphloroglucinol (2,4-diacetylphloroglucinol inhibits the forward reaction competitively) [Hayashi 2012]; Cl- (inhibited by 2 mM Cl-) [Hayashi 2012]; diethylpyrocarbonate (88% inhibition at 1 mM) [Hayashi 2012]; Hg2+ (complete inhibition at 0.1 mM) [Hayashi 2012]; NaCl, MgCl2, CaCl2,FeCl3, ZnCl2, CuCl2, and NiCl2, and various metal chelators (0.5 mM), including 1,10-phenanthroline, 8-hydroxyquinoline, 2,2'-dipyridine, and catechol-3,5-disulfonic acid disodium salt, have almost no effect on enzyme activity. Neither activation nor inhibition is found with thiols (1mM) such as L-cysteine, 2-mercaptoethanol, and dithiothreitol; not inhibited by 2 mM Br- or 2 mM I-, as well as phloroglucinol, acetyl-CoA, and malonyl-CoA [Hayashi 2012]; p-chloromercuribenzoate (complete inhibition at 1 mM) [Hayashi 2012]; pyoluteorin (inhibited by 0.05 mM pyoluteorin) [Hayashi 2012]
Ki in Pseudomonas sp. YGJ3: 0.018 mM for 2,4-diacetylphloroglucinol (at pH 7.0 and 25°C) [Hayashi 2012]
KM in Pseudomonas sp. YGJ3: 0.019 mM for 2,4-diacetylphloroglucinol (at pH 7.0 and 25°C) [Hayashi 2012]; 0.26 mM for 2-acetylphloroglucinol (at pH 7.0 and 25°C) [Hayashi 2012]; 0.77 mM for resorcinol (at pH 7.0 and 25°C) [Hayashi 2012]; 1.31 mM for phloroglucinol (at pH 7.0 and 25°C) [Hayashi 2012]
Expression in Pseudomonas sp. YGJ3: down-regulated (2 mM Cl- and 0.05 mM pyoluteorin repress the expression of the enzyme) [Hayashi 2012]
Subunits in Pseudomonas sp. YGJ3: heterotrimer (x * 42500 + x * 38500 + x * 16600, calculated from amino acid sequence) [Hayashi 2012]; heterotrimer (x * 43000 + x * 39000 + x * 17000, SDS-PAGE) [Hayashi 2012]
Molecular weight in Pseudomonas sp. YGJ3: 330000 Da (gel filtration) [Hayashi 2012]
pH range in Pseudomonas sp. YGJ3: 6.3-7.2 (the forward and the reverse reactions show optimum pH values at about 6.3-7.2) [Hayashi 2012]
Thermal stability in Pseudomonas sp. YGJ3: 40-65 °C (the enzyme retains its activity below 40°C for 20 min, but is inactivated at above 65°C) [Hayashi 2012]
Cloning in Pseudomonas sp. YGJ3: expressed in Escherichia coli XL1-Blue cells [Hayashi 2012]
Purification in Pseudomonas sp. YGJ3: ammonium sulfate precipitation, Q Sepharose column chromatography, hydroxyapatite column chromatography, and Superdex 200 gel filtration [Hayashi 2012]
Names used in Pseudomonas sp. YGJ3: MAPG acetyltransferase [Hayashi 2012]; MAPG Atase [Hayashi 2012]; monoacetylphloroglucinol acetyltransferase [Hayashi 2012]; PhlA (subunit) [Hayashi 2012]; phlACB [Hayashi 2012]; phlB (subunit) [Hayashi 2012]; PhlC (subunit) [Hayashi 2012]

References:
[Hayashi 2012] Hayashi, A.; Saitou, H.; Mori, T.; Matano, I.; Sugisaki, H.; Maruyama, K. Molecular and catalytic properties of monoacetylphloroglucinol acetyltransferase from Pseudomonas sp. YGJ3 (2012), Biosci. Biotechnol. Biochem., 76, 559-566 .